MNXR163943: reaction in the MetaNetX namespace

Reaction: a carboxyadenylated [TtuB sulfur-carrier protein] + a [TtuD protein]-S-sulfanyl-L-cysteine + a reduced two electron carrier = a thiocarboxylated [TtuB sulfur-carrier protein] + a [TtuD protein]-L-cysteine + AMP + Acceptor
Not balanced or not checked.
Compounds:
- a carboxyadenylated [TtuB sulfur-carrier protein] (MNXM1089697; metacycM:Carboxyadenylated-TtuB), C14H18N7O9P*, charge -1, SMILES [*]NCC(=O)NCC(=O)OP(=O)([O-])OC[C@H]1O[C@@H](N2C=NC3=C2N=CN=C3N)[C@H](O)[C@@H]1O
- a [TtuD protein]-S-sulfanyl-L-cysteine (MNXM1089854; metacycM:TtuD-S-sulfanyl-L-cysteine), C3H5NOS2*2, charge 0, SMILES [*]N[C@@H](CSS)C([*])=O
- a reduced two electron carrier (MNXM36; metacycM:Donor-H2), H4*, charge 0, SMILES [H][*]([H])([H])[H]
- a thiocarboxylated [TtuB sulfur-carrier protein] (MNXM1089849; metacycM:Thiocarboxylated-TtuB), C4H7N2O2S*, charge 0, SMILES [*]NCC(=O)NCC(=O)S
- a [TtuD protein]-L-cysteine (MNXM1089853; metacycM:TtuD-L-cysteine), C3H5NOS*2, charge 0, SMILES [*]N[C@@H](CS)C([*])=O
- AMP (MNXM728294; chebi:456215), C10H12N5O7P, charge -2, SMILES NC1=NC=NC2=C1N=CN2[C@@H]1O[C@H](COP(=O)([O-])[O-])[C@@H](O)[C@H]1O
- Acceptor (MNXM8975; keggC:C00028)
EC numbers: 2.8.1.M3

The same reaction in each source database:
- MetaCyc RXN-18456: a carboxyadenylated [TtuB sulfur-carrier protein] + a [TtuD protein]-S-sulfanyl-L-cysteine + a reduced two electron carrier => a thiocarboxylated [TtuB sulfur-carrier protein] + a [TtuD protein]-L-cysteine + AMP + an oxidized electron carrier + H+
